# Itgam+Itgb2
Organism: Mus musculus

Ligands in cell-cell communication lists:
1. Cd40lg (CD40 ligand): listed by Baccin 2020, CellChatDB v2, LIANA mouse consensus; CD40 signalling; secreted signaling; secreted ligand; curators' verdict: correct; PMID 28676852, 22461623
2. Fcer2a: listed by CellChatDB v2, LIANA mouse consensus; CD23 signalling; cell-cell contact; PMID 7621072
3. Gp1ba (Platelet glycoprotein Ib alpha chain): listed by CellChatDB v2, LIANA mouse consensus; GP1BA signalling; cell-cell contact
4. Icam1 (Intercellular adhesion molecule 1): listed by CellChatDB v2, LIANA mouse consensus; ICAM signalling; cell-cell contact; KEGG: mmu04514
5. Icam2 (Intercellular adhesion molecule 2): listed by CellChatDB v2, LIANA mouse consensus; ICAM signalling; cell-cell contact; KEGG: mmu04514
6. Jam3 (Junctional adhesion molecule C): listed by CellChatDB v2, LIANA mouse consensus; JAM signalling; cell-cell contact; KEGG: mmu04514; PMID 16118203
7. Thy1 (Thy-1 membrane glycoprotein): listed by CellChatDB v2, LIANA mouse consensus; THY1 signalling; cell-cell contact; PMID 15850796
8. C3 (Complement C3): listed by CellChatDB v2; COMPLEMENT signalling; secreted signaling; PMID 16234578
9. Ctgf: listed by Baccin 2020; GrowthFactor; ecm ligand; curators' verdict: correct; PMID 12036876
10. Cyr61: listed by Baccin 2020; ecm ligand; curators' verdict: correct; PMID 12036876
11. Icam1|Icam2|Icam4: listed by Baccin 2020; membrane ligand; curators' verdict: correct; PMID 16988024